# threo-3-hydroxy-D-aspartate ammonia-lyase
EC 4.3.1.27
Class: Lyases > Carbon-nitrogen lyases > Ammonia-lyases
Systematic name: threo-3-hydroxy-D-aspartate ammonia-lyase (oxaloacetate-forming)
Also called: D-threo-3-hydroxyaspartate dehydratase

[Reaction]
* threo-3-hydroxy-D-aspartate = oxaloacetate + NH3

[Reactions in KEGG]
* threo-3-Hydroxy-D-aspartate <=> Oxaloacetate + Ammonia (R09683)

[Substrates]
* threo-3-hydroxy-D-aspartate

[Products]
* oxaloacetate; NH3

[Comment]
* A pyridoxal-phosphate protein. The enzyme, purified from the bacterium Delftia sp. HT23, also has activity against L-threo-3-hydroxyaspartate, L-erythro-3-hydroxyaspartate, and D-serine. Different from EC 4.3.1.20, erythro-3-hydroxy-L-aspartate ammonia-lyase and EC 4.3.1.16, threo-3-hydroxy-L-aspartate ammonia-lyase. Requires a divalent cation such as Mn2+, Co2+ or Ni2+.

[Orthologs]
* threo-3-hydroxy-D-aspartate ammonia-lyase (dthadh, K20757)

[History]
* EC 4.3.1.27 created 2011

[References]
* Maeda T et al. Purification, characterization and amino acid sequence of a novel enzyme, D-threo-3-hydroxyaspartate dehydratase, from Delftia sp. HT23. J Biochem 148:705-12 (2010) PMID:20843822
